Organism: Paracoccidioides lutzii
EC: 4.2.3.4, 2.5.1.19, 2.7.1.71, 4.2.1.10, 1.1.1.25
Specific function: The AROM polypeptide catalyzes 5 consecutive enzymatic reactions in prechorismate polyaromatic amino acid biosynthesis.
Domains: SKI (PF01202), Shikimate_dh_N (PF08501), DHQ_synthase (PF01761), DHquinase_I (PF01487), EPSP_synthase (PF00275)

Pathways:
Biosynthesis of amino acids (map01230); Biosynthesis of secondary metabolites (map01110); chorismate biosynthesis; Phenylalanine, tyrosine and tryptophan biosynthesis (map00400)

Associated metabolites:
D-Erythrose

Gene Ontology:
Biological process: cellular amino acid biosynthetic process; aromatic amino acid family biosynthetic process; chorismate biosynthetic process
Cellular component: cytoplasm
Molecular function: metal ion binding; ATP binding; shikimate kinase activity; 3-dehydroquinate dehydratase activity; 3-dehydroquinate synthase activity; 3-phosphoshikimate 1-carboxyvinyltransferase activity; shikimate 3-dehydrogenase (NADP+) activity

References:
PMID 22046142

Protein: Pentafunctional AROM polypeptide (gene (REFSEQ) PENTAFUNCTIONAL AROM POLYPEPTIDE, UniProt C1H8L1, HMDBP12940)